A glycan

Properties
  Mass: 1186.1
  Composition: (Gal)2 (GalNAc)1 (GlcNAc)1 (LFuc)1 (Neu5Ac)1

The glycan described above: (Gal)2 (GalNAc)1 (GlcNAc)1 (LFuc)1 (Neu5Ac)1
KEGG glycan G06010

Cross-references
  CCSD
  GlyTouCan: G43039PK
  JCGGDB: JCGG-STR012100
